meso-butanediol biosynthesis I

Organisms with evidence: Geobacillus stearothermophilus, Klebsiella pneumoniae, Serratia marcescens H30 [Zhang13]
Source: MetaCyc

Steps:
1. (R,S)-2,3-butanediol + NAD+ <=> (R)-acetoin + NADH + H+ (EC 1.1.1.-; RXN-11035)
   enzyme: [(R)-acetoin forming]-meso-2,3-butanediol dehydrogenase [Klebsiella pneumoniae], encoded by budC (Q48436)
   enzyme: (R,S)-butanediol dehydrogenase [(R)-acetoin-forming] [Serratia marcescens], encoded by budC (AB868_02667); cofactors: Fe2+
   enzyme: [(R)-acetoin forming]-meso-2,3-butanediol dehydrogenase, gene not recorded (protein diacetyl reductase monomer)

Genes (1): budC

Identifier: PWY-6391
Synonyms: (R; S)-butylene glycol fermentation; (R; S)-butanediol fermentation; (R; S)-butanediol biosynthesis
Pathway class: Butanediol Biosynthesis
Expected taxonomic range: Bacteria
References: PMID 8444801, 6298028, 8879540, 8110297, 11234948, 11687934, 23666479

Summary:
Many bacterial species can ferment pyruvate to 2,3-butanediol via several intermediate compounds, including (S)-2-acetolactate, diacetyl and acetoin. Not all species carry the process all the way from pyruvate to 2,3-butanediol - some may stop earlier, accumulating some of the intermediates.

There are two isomeric forms of acetoin - (R)-acetoin and (S)-acetoin, and three isomeric forms of 2,3-butanediol (BD ) - (R,R)-2,3-butanediol, (S,S)-2,3-butanediol and (R,S)-2,3-butanediol. Different organisms produce different forms, or different combinations of the different forms. This pathway describes the production of (R,S)-2,3-butanediol from (R)-acetoin.

The conversion of acetoin to 2,3-butanediol, which is reversible, is performed by the enzyme acetoin reductase (AR), also known as 2,3-butanediol dehydrogenase (BDH). 4 types of AR activities have been identified, differing in the substrate and product stereo-specificity. One of these activities is the production (R,S)-2,3-butanediol from (R)-acetoin [Ui84]. Enzymes that catalyze this activity have been characterized from several organisms including Klebsiella pneumoniae [Ui97] and Geobacillus stearothermophilus [PMID 8879540].

The metabolic function of 2,3-butanediol is not yet known, although it may play a role in preventing intracellular acidification by changing the metabolism from acid production to the formation of a neutral compound [PMID 6298028]. In addition, the pathway might participate in regulation of the NADH/NAD+ ratio in the bacteria [PMID 8444801].
